Organism: Homo sapiens
Source: CORUM
Cell line: HEK293T cells; HeLa cells
Purification: affinity chromatography technology; anti bait coimmunoprecipitation; anti tag coimmunoprecipitation
Reference: PMID 14560022

Subunits (2):
- TBK1 (TANK binding kinase 1): Serine/threonine-protein kinase TBK1
- AZI2 (5-azacytidine induced 2): 5-azacytidine-induced protein 2

Complex: AZI2-TBK1 complex
NAP1 enhances NAK-induced NF-kappaB activation. The NAK-NAP1 complex phosphorylates the p65/RelA subunit of NF-kappaB, and this activity is stimulated by TNF-alpha (PMID:14560022). In addition, this complex is also involved in the activation of the IFN-beta promoter (PMID:15611223).
Synonyms: NAK-NAP1 complex; NAP1-TBK1 complex
Functions: toll-like receptor signaling pathway; response to lipopolysaccharide; interferon-beta production; toll-like receptor 4 signaling pathway; response to tumor necrosis factor; positive regulation of NF-kappaB transcription factor activity
